MNXR100922: B-ketoacyl synthetase (Iso-C16:0)

Reaction: 2-methylpropanoyl-CoA + 6 malonyl-CoA + 12 NADPH = 6 CO2 + Fatty acid (iso-C16:0) + 12 NADP(+) + 7 CoA + 5 H2O
Not balanced or not checked.
Compounds:
- 2-methylpropanoyl-CoA (MNXM1104531; chebi:57338), C25H38N7O17P3S, charge -4, SMILES CC(C)C(=O)SCCNC(=O)CCNC(=O)[C@H](O)C(C)(C)COP(=O)([O-])OP(=O)([O-])OC[C@H]1O[C@@H](N2C=NC3=C2N=CN=C3N)[C@H](O)[C@@H]1OP(=O)([O-])[O-]
- malonyl-CoA (MNXM1106093; chebi:57384), C24H33N7O19P3S, charge -5, SMILES CC(C)(COP(=O)([O-])OP(=O)([O-])OC[C@H]1O[C@@H](N2C=NC3=C2N=CN=C3N)[C@H](O)[C@@H]1OP(=O)([O-])[O-])[C@@H](O)C(=O)NCCC(=O)NCCSC(=O)CC(=O)[O-]
- NADPH (MNXM738702; chebi:57783), C21H26N7O17P3, charge -4, SMILES NC(=O)C1=CN([C@@H]2O[C@H](COP(=O)([O-])OP(=O)([O-])OC[C@H]3O[C@@H](N4C=NC5=C4N=CN=C5N)[C@H](OP(=O)([O-])[O-])[C@@H]3O)[C@@H](O)[C@H]2O)C=CC1
- CO2 (MNXM13; chebi:16526), CO2, charge 0, SMILES O=C=O
- Fatty acid (iso-C16:0) (MNXM163383; biggM:fa6)
- NADP(+) (MNXM5; chebi:58349), C21H25N7O17P3, charge -3, SMILES NC(=O)C1=CC=C[N+]([C@@H]2O[C@H](COP(=O)([O-])OP(=O)([O-])OC[C@H]3O[C@@H](N4C=NC5=C4N=CN=C5N)[C@H](OP(=O)([O-])[O-])[C@@H]3O)[C@@H](O)[C@H]2O)=C1
- CoA (MNXM727276; chebi:57287), C21H32N7O16P3S, charge -4, SMILES CC(C)(COP(=O)([O-])OP(=O)([O-])OC[C@H]1O[C@@H](N2C=NC3=C2N=CN=C3N)[C@H](O)[C@@H]1OP(=O)([O-])[O-])[C@@H](O)C(=O)NCCC(=O)NCCS
- H2O (WATER; mnx:WATER), H2O, charge 0, SMILES [H]O[H]
EC numbers: 2.3.1.41 (beta-ketoacyl-[acyl-carrier-protein] synthase I)

The same reaction in each source database:
- BiGG KAS6 (B-ketoacyl synthetase (Iso-C16:0)): 6 CO2 CO2 + 7 Coenzyme A + 5 H2O H2O + 12 Nicotinamide adenine dinucleotide phosphate + Fatty acid (iso-C16:0) = 17 H+ + 6 Malonyl CoA C24H33N7O19P3S + 12 Nicotinamide adenine dinucleotide phosphate - reduced + Isobutyryl-CoA
